# Yersinia YopH to TCR-NFAT signaling pathway
KEGG network element N01108, Homo sapiens
Type: Pathogen

Definition
YopH -| (SLP76,LAT,VAV)

Steps
1. YopH (yopH) inhibits (SLP76,LAT,VAV) ((LCP2, LAT, (VAV1, VAV2, VAV3))).

Perturbants
K23474 (YopH)  yopH; tyrosine-protein phosphatase YopH

Genes
LCP2; lymphocyte cytosolic protein 2 (GeneID 3937)
LAT; linker for activation of T cells (GeneID 27040)
VAV1; vav guanine nucleotide exchange factor 1 (GeneID 7409)
VAV2; vav guanine nucleotide exchange factor 2 (GeneID 7410)
VAV3; vav guanine nucleotide exchange factor 3 (GeneID 10451)

Network maps
TCR/BCR signaling (nt06537)
Yersinia (nt06183)

Pathways
Yersinia infection (hsa05135)

Diseases
Plague (H00297)
Yersiniosis (H00298)

References
Gerke C et al. The adaptor molecules LAT and SLP-76 are specifically targeted by Yersinia to inhibit T cell activation. J Exp Med 201:361-71 (2005) doi:10.1084/jem.20041120
Rolan HG et al. Identifying Yersinia YopH-targeted signal transduction pathways that impair neutrophil responses during in vivo murine infection. Cell Host Microbe 14:306-17 (2013) doi:10.1016/j.chom.2013.08.013
